NsrR regulon
Burkholderia sp. 383, RegPrecise 3

Biological process: Nitrosative stress response
Effector: Nitric oxide
Regulator family: Rrf2
Regulator locus tag: Bcep18194_A5149
Regulog: NsrR - Burkholderia
Regulator type: Transcription factor
Regulation mode: repressor
Size: 3 genes in 2 operons
Method: comparative genomics reconstruction; positions are relative to the first gene's start codon

Regulated operons:
- hcp-hcr. Site: GATGCATACGCAACGCATC at -111 (score 4.8). Genes: hcp (Bcep18194_B1121): Hydroxylamine reductase (EC 1.7.-.-); hcr (Bcep18194_B1122): NADH oxidoreductase hcr (EC 1.-.-.-).
- hmp. Site: GATGTATCGTATGTGCATG at -36 (score 4.9). Genes: hmp (Bcep18194_A3823): Flavohemoprotein (Hemoglobin-like protein) (Flavohemoglobin) (Nitric oxide dioxygenase) (EC 1.14.12.17).
